Left side:
- substance P [substance P(3+)] (outside): CHEBI:190692; formula C63H101N18O13S, charge 3; SMILES CSCC[C@H](NC(=O)[C@H](CC(C)C)NC(=O)CNC(=O)[C@H](Cc1ccccc1)NC(=O)[C@H](Cc1ccccc1)NC(=O)[C@H](CCC(N)=O)NC(=O)[C@H](CCC(N)=O)NC(=O)[C@@H]1CCCN1C(=O)[C@H](CCCC[NH3+])NC(=O)[C@@H]1CCCN1C(=O)[C@@H]([NH3+])CCCNC(N)=[NH2+])C(N)=O
Right side:
- substance P [substance P(3+)] (inside): CHEBI:190692; formula C63H101N18O13S, charge 3; SMILES CSCC[C@H](NC(=O)[C@H](CC(C)C)NC(=O)CNC(=O)[C@H](Cc1ccccc1)NC(=O)[C@H](Cc1ccccc1)NC(=O)[C@H](CCC(N)=O)NC(=O)[C@H](CCC(N)=O)NC(=O)[C@@H]1CCCN1C(=O)[C@H](CCCC[NH3+])NC(=O)[C@@H]1CCCN1C(=O)[C@@H]([NH3+])CCCNC(N)=[NH2+])C(N)=O
Reaction SMILES (left to right): CSCC[C@H](NC(=O)[C@H](CC(C)C)NC(=O)CNC(=O)[C@H](CC1=CC=CC=C1)NC(=O)[C@H](CC1=CC=CC=C1)NC(=O)[C@H](CCC(N)=O)NC(=O)[C@H](CCC(N)=O)NC(=O)[C@@H]1CCCN1C(=O)[C@H](CCCC[NH3+])NC(=O)[C@@H]1CCCN1C(=O)[C@@H]([NH3+])CCCNC(N)=[NH2+])C(N)=O>>CSCC[C@H](NC(=O)[C@H](CC(C)C)NC(=O)CNC(=O)[C@H](CC1=CC=CC=C1)NC(=O)[C@H](CC1=CC=CC=C1)NC(=O)[C@H](CCC(N)=O)NC(=O)[C@H](CCC(N)=O)NC(=O)[C@@H]1CCCN1C(=O)[C@H](CCCC[NH3+])NC(=O)[C@@H]1CCCN1C(=O)[C@@H]([NH3+])CCCNC(N)=[NH2+])C(N)=O
Status: approved, transport across a membrane, chemically balanced.

Enzymes curated in Swiss-Prot (6 proteins, 3 organisms):
- Homo sapiens (Human): SLCO2B1, Solute carrier organic anion transporter family member 2B1 (O94956; curator inference; PMID:25132355); SLCO1A2, Solute carrier organic anion transporter family member 1A2 (P46721; curator inference; PMID:25132355)
- Mus musculus (Mouse): Slco2b1, Solute carrier organic anion transporter family member 2B1 (Q8BXB6; by similarity); Slco1a5, Solute carrier organic anion transporter family member 1A5 (Q91YY5; by similarity)
- Rattus norvegicus (Rat): Slco1a5, Solute carrier organic anion transporter family member 1A5 (O88397; by similarity); Slco2b1, Solute carrier organic anion transporter family member 2B1 (Q9JHI3; by similarity)

Literature: PMID:25132355

These participants make up RHEA:74367: substance P(out) = substance P(in)
